Target: DCLK2
Organism: Homo sapiens
Identifier: Q8N568
Protein name: Serine/threonine-protein kinase DCLK2

Regulation collected from pathway and interaction resources:
AR (Androgen receptor) regulates transcription of DCLK2 [HTRIdb; PMID 20610535]

Intercellular roles and location: intracellular, receptor